MNXR175016: xenobiotic-transporting ATPase

Reaction: H(+) [side 1] + ADP [side 1] + streptothricin D acid [side 2] + phosphate [side 1] = ATP [side 1] + streptothricin D acid [side 1] + H2O [side 1]
Mass and charge balanced. Transport between compartments.
Compounds:
- H(+) (MNXM1; mnx:PROTON), H, charge 1, SMILES [H+]
- ADP (MNXM40333; chebi:456216), C10H12N5O10P2, charge -3, SMILES NC1=NC=NC2=C1N=CN2[C@@H]1O[C@H](COP(=O)([O-])OP(=O)([O-])[O-])[C@@H](O)[C@H]1O
- streptothricin D acid (MNXM739148; chebi:60839), C31H65N12O11, charge 5, SMILES NC(=O)O[C@@H]1[C@@H](O)[C@@H](NC(=O)C[C@@H]([NH3+])CCCNC(=O)C[C@@H]([NH3+])CCCNC(=O)C[C@@H]([NH3+])CCC[NH3+])[C@H](/[NH+]=C2\N[C@H]([C@H](O)C[NH3+])[C@@H](C(=O)[O-])N2)O[C@@H]1CO
- phosphate (MNXM9; chebi:43474), HO4P, charge -2, SMILES [H]OP(=O)([O-])[O-]
- ATP (MNXM3; chebi:30616), C10H12N5O13P3, charge -4, SMILES NC1=NC=NC2=C1N=CN2[C@@H]1O[C@H](COP(=O)([O-])OP(=O)([O-])OP(=O)([O-])[O-])[C@@H](O)[C@H]1O
- H2O (WATER; mnx:WATER), H2O, charge 0, SMILES [H]O[H]
EC numbers: 3.6.3.44 (Transferred entry: 7.6.2.2)

The same reaction in each source database:
- ModelSEED rxn18713 (xenobiotic-transporting ATPase; 3.6.3.44-RXN.ce.metaexp.CPD-12721_CPD-12721; ATP phosphohydrolase (steroid-exporting); ATP phosphohydrolase (xenobiotic-exporting); MDR protein; P-glycoprotein; PDR protein; multidrug-resistance protein; pleiotropic-drug-resistance protein; steroid-transporting ATPase): H2O [inside] + ATP [inside] + streptothricin D acid [inside] = ADP [inside] + Phosphate [inside] + H+ [inside] + streptothricin D acid [outside]
